Quercetin
Phodopus sungorus, Comparative Toxicogenomics Database, MeSH D011794

Interactions in context:
- Quercetin inhibits the reaction [INS1 protein results in increased phosphorylation of AKT1 protein] (PMID 22850125)
